A KEGG ortholog group

## Functional classification
- KEGG Orthology (KO) > Brite Hierarchies > Protein families: signaling and cellular processes > Cilium and associated proteins
- Cilium and associated proteins > Motile cilia and associated proteins > Sperm associated proteins

The ortholog described above: inactive serine protease 37
KEGG ortholog K25131
Symbol: PRSS37

## Genes in model organisms
- Homo sapiens (human): PRSS37
- Mus musculus (house mouse): Prss37
- Rattus norvegicus (rat): Prss37

## References
- Liu J et al. Low levels of PRSS37 protein in sperm are associated with many cases of unexplained male infertility. Acta Biochim Biophys Sin (Shanghai) 48:1058-1065 (2016) PMID:27649891
